L-histidine degradation into L-glutamate in Bdellovibrio bacteriovorus (strain ATCC 15356 / DSM 50701 / NCIMB 9529 / HD100)

Class: Amino-acid degradation

Sub-pathway: N-formimidoyl-L-glutamate from L-histidine
Step 2 of 3: Urocanate hydratase, gene hutU (Bd2751), UniProt Q6MJM2, EC 4.2.1.49
  4-imidazolone-5-propanoate = trans-urocanate + H2O [RHEA:13101]
  Cofactors: NAD(+)
  Location: Cytoplasm
  Evidence for the pathway: by sequence model
Step 3 of 3: Imidazolonepropionase, gene hutI (Bd2721), UniProt Q6MJP9, EC 3.5.2.7
  4-imidazolone-5-propanoate + H2O = N-formimidoyl-L-glutamate [RHEA:23660]
  Cofactors: Zn(2+), Fe(3+)
  Location: Cytoplasm
  Evidence for the pathway: by sequence model
